A pathway curated in 6 organisms.

Members:
- N(4)-bis(aminopropyl)spermidine synthase (EC 2.5.1.128), 3 proteins: 2 S-adenosyl 3-(methylsulfanyl)propylamine + spermidine = N(4)-bis(aminopropyl)spermidine + 2 S-methyl-5'-thioadenosine + 2 H(+)
- Spermidine N-methyltransferase (EC 2.5.1.-), 2 proteins
- Lysine decarboxylase 1 (EC 4.1.1.18), 1 protein: L-lysine + H(+) = cadaverine + CO2
- Lysine decarboxylase 2 (EC 4.1.1.18), 1 protein: L-lysine + H(+) = cadaverine + CO2

Pathway: Amine and polyamine biosynthesis.
